Increase, slincR expression leads to Facial cartilage structures are reduced in size and morphologically distorted
Key event relationship 2690, AOP-Wiki
Upstream event: Increase, slincR expression
Downstream event: Facial cartilage structures are reduced in size and morphologically distorted

Taxa (evidence): zebrafish (high)
Life stages: Embryo (high), Development (high)
Sex: Unspecific (high)

Part of:
- Aryl hydrocarbon receptor activation leading to early life stage mortality via sox9 repression induced impeded craniofacial development (AOP 455)

Description:
- Craniofacial malformations, including due to small and distorted facial cartilage structures, are a common phenotypic endpoint detected upon exposure to a variety of environmental chemicals (Huang et al., 2021).
- Craniofacial development is a highly complex and coordinated process involving both environmental and genetic factors, and thus the mechanisms leading up to its disruption are expected to be complicated (Raterman et al., 2020).
- This KER describes one molecular player (slincR) that is involved in both normal craniofacial development as well as chemical exposure-induced facial cartilage structures.

Biological plausibility:
- Across multiple stages of zebrafish development, slincR is expressed in the jaw/snout region, as well as in the eye and otic vesicle (Garcia et al., 2017).
- Upon exposure to TCDD (a strong Ahr activating chemical), slincR expression increases in both the otic vesicle, as well as the lower jaw/snout region (Garcia et al., 2017).
- Knockdown of slincR expression in developing zebrafish, alters expression of sox9b (a critical transcription factor that regulates cartilage development (Lefebvre et al., 2017)), as well as certain downstream targets of sox9, such as notch3, adamts3, fabp2, sfrp2, and fgfr3 (Garcia et al., 2017).

Empirical evidence:
Empirical evidence and essentiality of KEup for KEdown to occur
- While both control and slincR morphant zebrafish exposed to TCDD displayed cartilage structure defects, the slincR morphants had an abnormal junction between hyosymplectic and ceratohyal cartilages in comparison to the control morphants (Garcia et al., 2018), suggesting slincR’s role in the craniofacial malformation caused due to TCDD exposure.

Uncertainties and inconsistencies:
- DMSO-treated slincR morphants did not show any changes to craniofacial cartilage structure (Garcia et al., 2018).
- Impact of absence of slincR has only been studied with morpholino knockdown experiments (Garcia et al., 2017; Garcia et al., 2018), which have two relevant drawbacks: 1. Inability to maintain slincR repression by 72 hpf since morpholinos are transient in nature, and 2. Incomplete functional knockout which prevents us from understanding the true impact of the absence of slincR. Future studies using CRISPR-Cas-generated knockout lines, for example, will help overcome both limitations.

Quantitative understanding:
- Morpholino knockdown of slincR reduced slincR expression by 98% in DMSO-treated zebrafish, and 81% in TCDD-treated zebrafish at 48 hpf (Garcia et al., 2017). The knockdown was sufficient to cause differences in cartilage structure by 72 hpf only in TCDD-exposed slincR morphants.

Taxonomic applicability:
Evidence for this KER comes from zebrafish studies.

References:
Garcia GR, Goodale BC, Wiley MW, La Du JK, Hendrix DA, Tanguay RL. 2017. In vivo characterization of an ahr-dependent long noncoding rna required for proper sox9b expression. Mol Pharmacol. 91(6):609-619.
Garcia GR, Shankar P, Dunham CL, Garcia A, La Du JK, Truong L, Tilton SC, Tanguay RL. 2018. Signaling events downstream of ahr activation that contribute to toxic responses: The functional role of an ahr-dependent long noncoding rna (slincr) using the zebrafish model. Environ Health Perspect. 126(11):117002.
Huang W, Wang X, Zheng S, Wu R, Liu C, Wu K. 2021. Effect of bisphenol a on craniofacial cartilage development in zebrafish (danio rerio) embryos: A morphological study. Ecotoxicol Environ Saf. 212:111991.
Lefebvre V, Dvir-Ginzberg M. 2017. Sox9 and the many facets of its regulation in the chondrocyte lineage. Connect Tissue Res. 58(1):2-14.
Raterman ST, Metz JR, Wagener F, Von den Hoff JW. 2020. Zebrafish models of craniofacial malformations: Interactions of environmental factors. Front Cell Dev Biol. 8:600926.